UDP-2,4-bis(acetamido)-2,4,6-trideoxy-beta-L-altropyranose
KEGG compound C19971
Also called: UDP-2,4-diacetamido-2,4,6-trideoxy-beta-L-altrose

## Properties
- Formula: C19H30N4O16P2
- Exact mass: 632.1132
- Mol weight: 632.41

## Reactions
- UDP-2,4-bis(acetamido)-2,4,6-trideoxy-beta-L-altropyranose + H2O <=> 2,4-Bis(acetamido)-2,4,6-trideoxy-beta-L-altropyranose + UDP (R09834, EC 3.6.1.57)
- UDP-4-amino-4,6-dideoxy-N-acetyl-beta-L-altrosamine + Acetyl-CoA <=> UDP-2,4-bis(acetamido)-2,4,6-trideoxy-beta-L-altropyranose + CoA (R09842, EC 2.3.1.202)

## Pathways
- O-Antigen nucleotide sugar biosynthesis (map00541)
- Metabolic pathways (map01100)
- Biosynthesis of nucleotide sugars (map01250)

## Modules
- CMP-Pse5Ac7Ac biosynthesis, UDP-GlcNAc => CMP-Pse5Ac7Ac (M01007)

## Cross-references
- PubChem: 135626437
